Candidate Homo sapiens genes, from OCR of the figure and alias matching: RNF4, TRIM41, TOP1, TOP3B, TDP1, MRE11, GCNA, SPRTN, FAM111A, TDP2, ZNF451, PARP1

Caption: a | Overall scheme for conversion of topoisomerase DNA–protein crosslinks (TOP-DPCs) into protein-free DNA breaks. Association of TOP-DPCs with replication or transcription complexes and phase of the cell cycle (S phase versus G1 phase) are likely determinants of pathway choice. Debulking of TOP-DPCs by the three ubiquitin–proteasome pathways includes the conserved SUMO-targeted ubiquitin ligase (STUbL) pathway, in which RNF4 is the human E3 ubiquitin ligase for TOP1-DPCs, TOP2A-DPCs and TOP2B-DPCs; the TRIM41 E3 ligase pathway for crosslinks between TOP3B and DNA or RNA; and the cullin pathway for TOP1-DPCs, (step 1). Non-proteasomal TOP-DPC proteolytic pathways. The proteases Spartan (SPRTN), GCNA (also known as ACRC), FAM111A and DDI debulk TOP1-DPCs and TOP2-DPCs (step 2). Non-proteolytic pathway for TOP2, driven by SUMO E3 ligase ZNF451 (ref.) (step 3). Nucleic-acid excision pathways for TOP1 and/or TOP2 include excision by the endonucleases MRE11, CtIP and XPF–ERCC1, or excision by tyrosyl-DNA phosphodiesterase 1 (TDP1) and TDP2 (step 4). b | TDP1 is activated by poly(ADP-ribose) polymerase 1 (PARP1),,, and upon cleaving DNA leaves a 3′-phosphate that is further processed by polynucleotide kinase phosphatase (not shown). TDP2 leaves a 5′-phosphate that can be directly ligated or extended by DNA polymerases (not shown). Both TDP1 and TDP2 require debulking of TOP-DPCs to gain access to the tyrosyl–DNA links. Additional excision pathways involve endonucleases. c | Differential roles of non-homologous end joining (NHEJ) and homology-directed repair (HDR) in repair of TOP1-induced single-ended DNA double-strand breaks (seDSBs) and TOP2-DPC-induced DSBs. Whereas seDSB repair by NHEJ is toxic, possibly by inducing large deletions owing to illegitimate end joining of distant seDSBs (Fig. ), NHEJ is crucial for repair of TOP2-DPCs. TOP1cc, TOP1 cleavage complex.
Paper: Human topoisomerases and their roles in genome stability and organization. Yves Pommier, et al. Nat Rev Mol Cell Biol. 2022;23(6):407-427. PMC8883456, F6
Pathway figure: Main repair pathways for trapped topoisomerases in humans
